Organisms with evidence: Homo sapiens, Arabidopsis thaliana, Zea mays, Saccharomyces cerevisiae
Source: MetaCyc

Reaction steps:
1. D-myo-inositol (1,3,4)-trisphosphate + ATP => H+ + D-myo-inositol (1,3,4,6)-tetrakisphosphate + ADP (EC 2.7.1.159)
   enzyme: inositol 1,3,4-triphosphate 6 kinase [Homo sapiens], encoded by ITPK1 (Q13572)
   enzyme: Ins(1,3,4)P3 6-kinase [Arabidopsis thaliana], encoded by ITPK1 (At5g16760)
2. D-myo-inositol (1,3,4,6)-tetrakisphosphate + ATP => H+ + D-myo-inositol 1,3,4,5,6-pentakisphosphate + ADP (EC 2.7.1.140)
   enzyme: inositol 1,3,4,6-tetrakisphosphate 5-kinase [Homo sapiens], encoded by IPMK (Q8NFU5); located in nuclear lumen
   enzyme: inositol-1,3,4,6-tetrakis phosphate 5-kinase, gene not recorded
   enzyme: myo-inositol-1,3,4,6-tetrakisphosphate 5-kinase [Arabidopsis thaliana], encoded by IPK2β (At5g61760)
   enzyme: myo-inositol-1,3,4,-tetrakisphosphate 5-kinase [Arabidopsis thaliana], encoded by IPK2α (At5g07370)
3. D-myo-inositol (1,3,4)-trisphosphate + ATP <=> H+ + D-myo-inositol (1,3,4,5)-tetrakisphosphate + ADP (EC 2.7.1.159)
   enzyme: Ins(1,3,4)P3 5-kinase, gene not recorded
   enzyme: inositol 1,3,4-triphosphate 5 kinase [Homo sapiens], encoded by ITPK1 (Q13572)
   enzyme: Ins(1,3,4)P3 5-kinase [Arabidopsis thaliana], encoded by ITPK1 (At5g16760)
   enzyme: myo-inositol polyphosphate kinase, gene not recorded
   enzyme: Ins(1,3,4)P3 5-kinase [Zea mays], encoded by Ipk
4. D-myo-inositol (1,3,4,5)-tetrakisphosphate + ATP => H+ + D-myo-inositol 1,3,4,5,6-pentakisphosphate + ADP (EC 2.7.1.151)
   enzyme: inositol-1,3,4,5-tetrakisphosphate 6-kinase [Saccharomyces cerevisiae], encoded by IPK2 (YDR173C)
   enzyme: myo-inositol-1,3,4,5-tetrakisphosphate 6-kinase [Arabidopsis thaliana], encoded by IPK2β (At5g61760), IPK2α (At5g07370)
5. ATP + D-myo-inositol 1,3,4,5,6-pentakisphosphate => ADP + phytate + H+ (EC 2.7.1.158)
   enzyme: inositol-1,3,4,5,6-pentakisphosphate 2-kinase [Homo sapiens], encoded by IPPK (Q9H8X2)
   enzyme: D-myo-inositol (1,3,4,5,6)-pentakisphosphate 2-kinase, gene not recorded (protein polyphosphate 2-kinase)
   enzyme: Ins(1,3,4,5,6)P5 2-kinase, gene not recorded; inhibited by Ca2+, potassium chloride
   enzyme: inositol (1,3,4,5,6)-pentakisphosphate 2-kinase [Saccharomyces cerevisiae], encoded by IPK1 (YDR315C)
   enzyme: inositol (1,3,4,5,6)-pentakisphosphate 2-kinase [Arabidopsis thaliana], encoded by IPK1
   follows step 2

Genes (8): ITPK1, IPMK, IPK2β, IPK2α, Ipk, IPK2, IPPK, IPK1

Pathway name: 1D-myo-inositol hexakisphosphate biosynthesis V (from Ins(1,3,4)P3)

Identifier: PWY-6554
Synonyms: phytate biosynthesis
Pathway class: Phytate Biosynthesis
Part of: superpathway of 1D-myo-inositol hexakisphosphate biosynthesis (plants)
Linked pathways: phytate -> inositol diphosphates biosynthesis
Expected taxonomic range: Viridiplantae
Key reactions: Ins(1,3,4)P3 5-kinase
